Text mining of the figure suggests these Homo sapiens genes: PDCD4, SMAD2, SMAD3, SMAD7, SMAD9, SMAD1, SMAD4, SMAD5, SMAD6, TGFBR1, TGFBR2, TGFB1, TGFB2, TGFB3

Caption: Transforming growth factor (TGF)-β pathway in fibrotic liver which can lead to hepatocellular carcinoma. (A) TGF-β as trigger of cellular response (B) TGF-β in the cross-talk between hepatocytes and microenvironment (Under Creative Commons Attribution (CC BY) license from: Ozaki et al. [].
Paper: Validation of Hepatocellular Carcinoma Experimental Models for TGF-β Promoting Tumor Progression. Serena Mancarella, et al. Cancers (Basel). 2019 Oct;11(10):1510. PMC6826694, F1
Pathway figure: Transforming growth factor (TGF)B pathway in fibrotic liver which can lead to hepatocellular carcinoma
